TOB1 (transducer of ERBB2, 1)
Signalling relations curated in SPIKE. Organism: Homo sapiens.

- Interacts with: SMAD1 (IP) [PMID 16189514]; CNOT3 [PMID 18377426]; HNRNPF [PMID 18377426]; DDX5 [PMID 18377426]; CNOT1 [PMID 18377426]; SMAD3 (IP) [PMID 16189514]; CNOT7 [PMID 18377426]; SETDB1 (IP) [PMID 16169070]; HNRNPH2 [PMID 18377426]; SMAD4 (IP) [PMID 16189514]; SMAD5 (IP) [PMID 16189514]; HNRNPH3 [PMID 18377426]; DDX3X [PMID 18377426]; CNOT2 [PMID 18377426]; CNOT12 [PMID 18377426]; SCMH1 (IP) [PMID 16169070, 16713569]; HNRNPK [PMID 18377426]; HNRNPA2B1 [PMID 18377426]; CNOT9 [PMID 18377426]; HNRNPH1 [PMID 18377426]; RAVER1 [PMID 18377426]